Nickel chloride
KEGG compound C14711
Also called: Nickel(II) chloride

Properties:
  Formula: NiCl2
  Exact mass: 127.8730
  Mol weight: 129.60

Cross-references:
  CAS: 7718-54-9
  PubChem: 17395710
  NIKKAJI: J3.106B
